Regulon: PdxW regulon
Species: Streptomyces coelicolor A3(2)
Database: RegPrecise 3
Biological process: Pyridoxine/pyridoxal homeostasis
Regulator family: GntR/MocR
Regulator locus tag: SCO1360
Regulog: PdxW - Streptomycetaceae
Regulator type: Transcription factor
Size: 2 genes in 2 operons
Method: comparative genomics reconstruction; positions are relative to the first gene's start codon

Regulated operons:
Operon pdxW
  Sites: ATTGCACTAGTGCATA at -25 (score 5.2); TTTGTGCTAGGAGAGT at -3 (score 4.6)
  pdxW (SCO1360): Predicted transcriptional regulator of pyridoxine metabolism, GntR/MocR family
Operon pdxO
  Sites: ACTCTCCTAGCACAAA at -48 (score 4.6); TATGCACTAGTGCAAT at -26 (score 5.2)
  pdxO (SCO1361): Pyridoxamine 5'-phosphate oxidase-related, FMN-binding
